Pathway: malonyl-CoA biosynthesis
Organism: Salmonella heidelberg (strain SL476)

Class: Lipid metabolism

Sub-pathway: malonyl-CoA from acetyl-CoA
Step 1 of 1: Acetyl-coenzyme A carboxylase carboxyl transferase subunit alpha, gene accA (SeHA_C0270), UniProt B4TK60, EC 2.1.3.15
  N(6)-carboxybiotinyl-L-lysyl-[protein] + acetyl-CoA = N(6)-biotinyl-L-lysyl-[protein] + malonyl-CoA [RHEA:54728]
  Location: Cytoplasm
  Function: Component of the acetyl coenzyme A carboxylase (ACC) complex. First, biotin carboxylase catalyzes the carboxylation of biotin on its carrier protein (BCCP) and then the CO(2) group is transferred by the carboxyltransferase to acetyl-CoA to form malonyl-CoA.
  Evidence for the pathway: by sequence model
Step 1 of 1: Acetyl-coenzyme A carboxylase carboxyl transferase subunit beta, gene accD (SeHA_C2608), UniProt B4TBN5, EC 2.1.3.15
  N(6)-carboxybiotinyl-L-lysyl-[protein] + acetyl-CoA = N(6)-biotinyl-L-lysyl-[protein] + malonyl-CoA [RHEA:54728]
  Cofactors: Zn(2+)
  Location: Cytoplasm
  Function: Component of the acetyl coenzyme A carboxylase (ACC) complex. Biotin carboxylase (BC) catalyzes the carboxylation of biotin on its carrier protein (BCCP) and then the CO(2) group is transferred by the transcarboxylase to acetyl-CoA to form malonyl-CoA.
  Evidence for the pathway: by sequence model
